Pathway figure: Screening of Endophytic Fungi in Locoweed Induced by Heavy-Ion Irradiation and Study on Swainsonine Biosynthesis Pathway
Paper: Screening of Endophytic Fungi in Locoweed Induced by Heavy-Ion Irradiation and Study on Swainsonine Biosynthesis Pathway. Yanan Mo, et al. J Fungi (Basel). 2022 Sep;8(9):951. PMC9505577, SF1

Caption: SW biosynthetic pathway in A. oxytropis.
